FSD2: innate immunity interactions
Curated in InnateDB. Organism: Homo sapiens.

- AES interacts with FSD2 (physical association). two hybrid, PMID 25416956
- AQP1 interacts with FSD2 (physical association). two hybrid, PMID 25416956